Type: metabolite

Targets:
- Androgen receptor [Ar] (agonist, selective; pIC50 8.7; rat; PMID 14565775)
- Androgen receptor [AR] (agonist; pKd 9.3; human; PMID 2911578)

Ligand: dihydrotestosterone